MNXR118841: reaction in the MetaNetX namespace

Reaction: (R)-beta-hydroxy-L-tyrosine-S-[NovH protein] (MNXM147652) + NADP(+) (MNXM5) = beta-oxo-L-tyrosine-S-[NovH protein] (MNXM148108) + H(+) (MNXM1) + NADPH (MNXM738702)
Mass and charge balanced.
Compounds:
- (R)-beta-hydroxy-L-tyrosine-S-[NovH protein] (MNXM147652; metacycM:Beta-OH-Tyr-S-NovH), C23H35N4O11PS*2, charge 0, SMILES [*]N[C@@H](COP(=O)([O-])OCC(C)(C)[C@@H](O)C(=O)NCCC(=O)NCCSC(=O)[C@@H]([NH3+])[C@H](O)C1=CC=C(O)C=C1)C([*])=O
- NADP(+) (MNXM5; chebi:58349), C21H25N7O17P3, charge -3, SMILES NC(=O)C1=CC=C[N+]([C@@H]2O[C@H](COP(=O)([O-])OP(=O)([O-])OC[C@H]3O[C@@H](N4C=NC5=C4N=CN=C5N)[C@H](OP(=O)([O-])[O-])[C@@H]3O)[C@@H](O)[C@H]2O)=C1
- beta-oxo-L-tyrosine-S-[NovH protein] (MNXM148108; metacycM:Beta-keto-Tyr-S-NovH), C23H33N4O11PS*2, charge 0, SMILES [*]N[C@@H](COP(=O)([O-])OCC(C)(C)[C@@H](O)C(=O)NCCC(=O)NCCSC(=O)[C@@H]([NH3+])C(=O)C1=CC=C(O)C=C1)C([*])=O
- H(+) (MNXM1; mnx:PROTON), H, charge 1, SMILES [H+]
- NADPH (MNXM738702; chebi:57783), C21H26N7O17P3, charge -4, SMILES NC(=O)C1=CN([C@@H]2O[C@H](COP(=O)([O-])OP(=O)([O-])OC[C@H]3O[C@@H](N4C=NC5=C4N=CN=C5N)[C@H](OP(=O)([O-])[O-])[C@@H]3O)[C@@H](O)[C@H]2O)C=CC1
EC numbers: 1.1.1

The same reaction in each source database:
- MetaCyc RXN-14664: (R)-beta-hydroxy-L-tyrosine-S-[NovH protein] + NADP+ => beta-oxo-L-tyrosine-S-[NovH protein] + NADPH + H+
- ModelSEED rxn42280: NADP + Beta-OH-Tyr-S-NovH = NADPH + 2 H+ + Beta-keto-Tyr-S-NovH
